Curated chemical-gene interactions, Comparative Toxicogenomics Database
Organism: Rattus norvegicus

The compound results in decreased activity of protein:
- Alox12 (PMID 9258337)

Compound: N-benzyl-N-hydroxy-5-phenylpentamide (MeSH C085219)
